Curated chemical-gene interactions, Comparative Toxicogenomics Database
Organism: Oryctolagus cuniculus

Interactions in context:
- the compound binds to and results in decreased activity of ADRA2A protein (PMID 8397342)

Effects on cell and tissue processes:
- the compound inhibits the reaction [Clonidine results in increased vasoconstriction], in Kidney, Blood Vessels (PMID 6092385)
- the compound inhibits the reaction [Norepinephrine results in increased vasoconstriction], in Kidney, Blood Vessels (PMID 6092385)

Compound: Yohimbine (MeSH D015016)
